Rara, retinoic acid receptor, alpha (Mus musculus)

Lipid-related gene in the LIPID MAPS Proteome Database (LMP001001). Gene ID 19401. UniProt P11416.

Synonyms: Nr1b1; RAR; RARalpha1
Alternate names: retinoic acid receptor alpha; RAR-alpha; RAR alpha 1; nuclear receptor subfamily 1 group B member 1
Map Location: 11 D-E1 11 62.76 cM
Disruption Phenotype: Seminiferous tubules of 6 month-old animals display varying degrees of testicular degeneration, with moderate to severe levels of germ-cell degeneration. Epithelial cells in the epididymis show general disorganization. Sperm count is reduced to about 1.7% of wild-type and sperm mobility reduced by half. Rara and Rarg, but not Rara and Rarb, double knockout mice exhibit growth retardation after 3 weeks. Defects are found in the growth plates with deficiency in cartilage. Growth retardation was noticable in limb sketal elements such as femurs. Early lethality and male sterility due to squamous metaplasia of the seminal vesicles and prostate are also observed. {ECO:0000269 PubMed:15901285, ECO:0000269 PubMed:17905941, ECO:0000269 PubMed:19389355}.
Function: Receptor for retinoic acid. Retinoic acid receptors bind as heterodimers to their target response elements in response to their ligands, all-trans or 9-cis retinoic acid, and regulate gene expression in various biological processes. The RXR/RAR heterodimers bind to the retinoic acid response elements (RARE) composed of tandem 5'-AGGTCA-3' sites known as DR1-DR5. In the absence of ligand, the RXR-RAR heterodimers associate with a multiprotein complex containing transcription corepressors that induce histone acetylation, chromatin condensation and transcriptional suppression. On ligand binding, the corepressors dissociate from the receptors and associate with the coactivators leading to transcriptional activation. Regulates expression of target genes in a ligand-dependent manner by recruiting chromatin complexes containing KMT2E/MLL5. Mediates retinoic acid-induced granulopoiesis. RARA plays an essential role in the regulation of retinoic acid-induced germ cell development during spermatogenesis. Has a role in the survival of early spermatocytes at the beginning prophase of meiosis. In Sertoli cells, may promote the survival and development of early meiotic prophase spermatocytes. In concert with RARG, required for skeletal growth, matrix homeostasis and growth plate function. {ECO:0000269 PubMed:10660575, ECO:0000269 PubMed:15901285, ECO:0000269 PubMed:17205979, ECO:0000269 PubMed:17905941, ECO:0000269 PubMed:19078967, ECO:0000269 PubMed:19389355, ECO:0000269 PubMed:9230306}.
Induction: By retinoic acid. {ECO:0000269 PubMed:17905941}.
Ptm: Phosphorylated on serine and threonine residues. Phosphorylation does not change during cell cycle. Phosphorylation on Ser-77 is crucial for the N-terminal AF1 transcriptional activity. Under stress conditions, MAPK8 enhances phosphorylation on Thr-181, Ser-445 and Ser-461 leading to RARA ubiquitination and degradation. Phosphorylation by AKT1 inhibits the transactivation activity. On retinoic acid stimulation, phosphorylation on Ser-369 by RPS6KA5 promotes interaction with GTF2H3 and the CDK7-mediated phosphorylation of Ser-77. {ECO:0000269 PubMed:12079996, ECO:0000269 PubMed:19078967, ECO:0000269 PubMed:9230306}.
Ptm: Sumoylated with SUMO2, mainly on Lys-399 which is also required for SENP6 binding. On all-trans retinoic acid (ATRA) binding, a confromational change may occur that allows sumoylation on two additional site, Lys-166 and Lys-171. Probably desumoylated by SENP6. Sumoylation levels determine nuclear localization and regulate ATRA-mediated transcriptional activity (By similarity). {ECO:0000250}.
Similarity: Belongs to the nuclear hormone receptor family. NR1 subfamily. {ECO:0000305}.
Similarity: Contains 1 nuclear receptor DNA-binding domain. {ECO:0000255 PROSITE-ProRule:PRU00407}.
Subcellular Location: Nucleus. Cytoplasm. Note=Nuclear localization depends on ligand binding, phosphorylation and sumoylation. Transloaction to the nucleus is dependent on activation of PKC and the downstream MAPK phosphorylation.
Subunit: Interacts with PRMT2 (By similarity). Interacts with LRIF1 (By similarity). Interacts with NCOA7 in a ligand-inducible manner. Interacts with KMT2E/MLL5. Interacts (via the ligand- binding domain) with PRAME; interaction is direct and ligand (retinoic acid)-dependent. Interacts with PRKAR1A; the interaction negatively. regulates RARA transcriptional activity. Interacts with NCOR1 and NCOR2; the interaction occurs in the absence of ligand and represses transciptional activity. Interacts with NCOA3 and NCOA6 coactivators, leading to a strong increase of transcription of target genes. Interacts with CDK7; the interaction is enhanced by interaction with GTF2H3. Interacts with GTF2H3; the interaction requires prior phosphorylation on Ser-369 which then enhances interaction with CDK7. Interacts with ASXL1 and NCOA1 (By similarity). {ECO:0000250}.
Tissue Specificity: Expressed in Sertoli cells and germ cells. {ECO:0000269 PubMed:17905941}.
KEGG pathways: Acute myeloid leukemia
GO function: chromatin DNA binding (IEA); DNA binding (IDA); drug binding (IEA); ligand-activated sequence-specific DNA binding RNA polymerase II transcription factor activity (IDA); mRNA 5'-UTR binding (IEA); phosphatidylinositol 3-kinase regulator activity (IEA); retinoic acid binding (IEA); retinoic acid receptor activity (IDA); retinoic acid-responsive element binding (IEA); RNA polymerase II regulatory region DNA binding (IDA); RNA polymerase II regulatory region sequence-specific DNA binding (IDA); sequence-specific DNA binding (IDA); sequence-specific DNA binding transcription factor activity (IDA); steroid hormone receptor activity (IEA); transcription coactivator activity (IEA); transcription corepressor activity (IEA); transcription factor binding (IPI); transcription regulatory region DNA binding (IMP); translation repressor activity, nucleic acid binding (IEA); zinc ion binding (IEA)
GO process: apoptotic cell clearance (IEA); bone development (IGI); cellular response to estrogen stimulus (IEA); cellular response to lipopolysaccharide (IDA); cellular response to retinoic acid (IEA); chondroblast differentiation (IMP); embryonic camera-type eye development (IGI); face development (IGI); female pregnancy (IEA); germ cell development (IMP); glandular epithelial cell development (IGI); growth plate cartilage development (IGI); intracellular estrogen receptor signaling pathway (IEA); limb development (IGI); liver development (IEA); multicellular organism growth (IGI); negative regulation of apoptotic process (IGI); negative regulation of cartilage development (IMP); negative regulation of cell differentiation (IMP); negative regulation of cell proliferation (IEA); negative regulation of gene expression (IGI); negative regulation of granulocyte differentiation (IEA); negative regulation of interferon-gamma production (IEA); negative regulation of transcription, DNA-templated (IDA); negative regulation of transcription from RNA polymerase II promoter (IDA); negative regulation of translational initiation (IDA); negative regulation of tumor necrosis factor production (IEA); neural tube closure (IGI); outflow tract septum morphogenesis (IGI); positive regulation of binding (IEA); positive regulation of cell cycle (IEA); positive regulation of cell proliferation (IGI); positive regulation of ERK1 and ERK2 cascade (IEA); positive regulation of gene expression (IMP); positive regulation of interleukin-13 production (IEA); positive regulation of interleukin-4 production (IEA); positive regulation of interleukin-5 production (IEA); positive regulation of neuron differentiation (IEA); positive regulation of phosphatidylinositol 3-kinase signaling (IEA); positive regulation of protein kinase B signaling (IEA); positive regulation of T-helper 2 cell differentiation (IEA); positive regulation of transcription from RNA polymerase II promoter (IDA); prostate gland development (IEA); protein phosphorylation (IEA); regulation of granulocyte differentiation (IMP); regulation of myelination (IEA); regulation of synaptic plasticity (IEA); regulation of transcription, DNA-templated (IDA); response to cytokine (IEA); response to estradiol (IEA); response to ethanol (IEA); response to retinoic acid (IMP); response to vitamin A (IEA); Sertoli cell fate commitment (IMP); spermatogenesis (IMP); trachea cartilage development (IMP); ureteric bud development (IMP); ventricular cardiac muscle cell differentiation (IMP)
GO component: cytoplasm (IDA); dendrite (IDA); neuronal cell body (IDA); nuclear chromatin (IEA); nucleus (IDA); perinuclear region of cytoplasm (IEA)
Domains: Nuclear hormone receptor, ligand-binding; Nuclear hormone receptor, ligand-binding, core; Retinoic acid receptor; Steroid hormone receptor; Zinc finger, NHR/GATA-type; Zinc finger, nuclear hormone receptor-type